N-Hydroxy-L-tyrosine (cpd01927) in ModelSEED biochemistry

formula C9H10NO4, charge -1, mass 196.0; SMILES O=C([O-])[C@H](Cc1ccc(O)cc1)NO; InChIKey CNIUEVQJABPUIJ-QMMMGPOBSA-M

Synonyms: N-hydroxy-L-tyrosinate

KEGG C03004; MetaCyc CPD-267; ChEBI 58547

Formed in:
- NADPH + O2 + L-Tyrosine => H2O + NADP + N-Hydroxy-L-tyrosine (rxn00523, EC 1.14.13.41)
- O2 + L-Tyrosine + Reduced flavin <=> H2O + 2 H+ + N-Hydroxy-L-tyrosine + Flavin (rxn46704)
- O2 + L-Tyrosine + reduced [NADPH--hemoprotein reductase] <=> H2O + 2 H+ + N-Hydroxy-L-tyrosine + oxidized [NADPH--hemoprotein reductase] (rxn49479)
Consumed in:
- NADPH + O2 + H+ + N-Hydroxy-L-tyrosine => H2O + NADP + N,N-Dihydroxy-L-tyrosine (rxn03082, EC 1.14.13.41)
- N-Hydroxy-L-tyrosine + A <=> CO2 + 4-Hydroxyphenylacetaldoxime + AH2 + H2 (rxn06593)
- N-Hydroxy-L-tyrosine + A <=> CO2 + (Z)-4-Hydroxyphenylacetaldehyde-oxime + AH2 + H2 (rxn07119)
- NADPH + O2 + 2 H+ + N-Hydroxy-L-tyrosine => 2 H2O + NADP + CO2 + (Z)-4-Hydroxyphenylacetaldehyde-oxime (rxn11673, EC 1.14.13.41)
- O2 + N-Hydroxy-L-tyrosine + Reduced flavin <=> H2O + H+ + N,N-Dihydroxy-L-tyrosine + Flavin (rxn45438)
- O2 + N-Hydroxy-L-tyrosine + reduced [NADPH--hemoprotein reductase] <=> H2O + H+ + N,N-Dihydroxy-L-tyrosine + oxidized [NADPH--hemoprotein reductase] (rxn49594)